Transferred to 3.1.7.13
EC 3.7.1.27
Class: Hydrolases > Acting on carbon-carbon bonds > In ketonic substances

Comment
Transferred entry: neryl diphosphate diphosphatase. Now EC 3.1.7.13, neryl diphosphate diphosphatase.

History
EC 3.7.1.27 created 2020, deleted 2021
